Pathway figure: GenMAPP schematic of cell cycle pathway genes
Paper: Screening of feature genes of the ovarian cancer epithelia with DNA microarray. Huanchun Ying, et al. J Ovarian Res. 2013;6:39-39. PMC3683326, Figure 3
Possible Homo sapiens genes, matched automatically to the figure's text: SKP2, PI3, BUB1, BUB3, PCNA, CDK2, CDK7, MYT1, CA14

Caption: A GenMAPP schematic of cell cycle pathway genes. Genes significantly overexpressed in ovarian cancer epithelia samples (CEPI) relative to ovarian surface epithelia (OSE) samples are colored red. The execution of the cell cycle is depicted from left to right. Genes involved in maintaining G1 are generally donregulated (Green) while genes involved in G1 to S progression, G2, and M are upregulated (Red) in CEPI.
